Organism: Streptomyces coelicolor A3(2)
Source: Abasy Atlas

Activated targets (172):
- SCO6431: weak evidence
- scoF (SCO0527): weak evidence
- SCO3342: weak evidence
- SCO6436: weak evidence
- SCO3487: weak evidence
- SCO0251: weak evidence
- rpmI (SCO1599): weak evidence
- SCO1480: weak evidence
- SCO0022: weak evidence
- pgi1 (SCO6659): weak evidence
- SCO5029: weak evidence
- SCO5227: weak evidence
- SCO3461: weak evidence
- SCO2698: weak evidence
- SCO2210, glutamine synthetase: weak evidence
- SCO2008: weak evidence
- SCO5583, ammonium transporter: weak evidence
- SCO3263: weak evidence
- SCO1721: weak evidence
- SCO6009: weak evidence
- SCO2354: weak evidence
- eno2 (SCO7638): weak evidence
- SCO2719: weak evidence
- SCO3476: weak evidence
- SCO3475: weak evidence
- SCO7528: weak evidence
- SCO0011: weak evidence
- SCO7752: weak evidence
- SCO3478: weak evidence
- SCO3887: weak evidence
- asnO (SCO3236): weak evidence
- SCO6933: weak evidence
- SCO1255: weak evidence
- SCO3762: weak evidence
- SCO0499: weak evidence
- SCO0498: weak evidence
- SCO4289: weak evidence
- SCO6925: weak evidence
- zwf (SCO6661): weak evidence
- SCO0492: weak evidence
- SCO5742: weak evidence
- SCO3231, CDA peptide synthetase II: weak evidence
- SCO6642: weak evidence
- SCO4005: weak evidence
- SCO3232, CDA peptide synthetase III: weak evidence
- SCO2776: weak evidence
- SCO2777: weak evidence
- SCO6198: weak evidence
- SCO6624: weak evidence
- rplW (SCO4704): weak evidence
- SCO7742: weak evidence
- rplQ (SCO4730): weak evidence
- rplN (SCO4712): weak evidence
- rplO (SCO4721): weak evidence
- SCO5326: weak evidence
- arc (SCO1648): weak evidence
- rplJ (SCO4652): weak evidence
- rplF (SCO4717): weak evidence
- SCO1388: weak evidence
- SCO1389: weak evidence
- rplC (SCO4702): weak evidence
- SCO7217: weak evidence
- SCO3488: weak evidence
- SCO3483: weak evidence
- SCO3482: weak evidence
- SCO3481: weak evidence
- SCO3486: weak evidence
- SCO3485: weak evidence
- SCO3484: weak evidence
- SCO1978: weak evidence
- SCO5639: weak evidence
- rpmG2 (SCO4635): weak evidence
- SCO5879: weak evidence
- SCO4424: weak evidence
- SCO3152: weak evidence
- SCO5584, nitrogen regulatory protein P-II: weak evidence
- SCO2383: weak evidence
- SCO3262: weak evidence
- SCO3327: weak evidence
- glkA (SCO2126): weak evidence
- SCO3492: weak evidence
- SCO6290: weak evidence
- SCO2785, hypothetical protein: weak evidence
- SCO5892: weak evidence
- SCO0007: weak evidence
- SCO5890: weak evidence
- SCO5891: weak evidence
- SCO5896: weak evidence
- ppc (SCO3127): weak evidence
- rpsF (SCO3906): weak evidence
- SCO3731: weak evidence
- SCO5191: weak evidence
- SCO3938: weak evidence
- SCO2718: weak evidence
- SCO5578: weak evidence
- SCO4157: weak evidence
- rpsJ (SCO4701): weak evidence
- rpsH (SCO4716): weak evidence
- SCO2717: weak evidence
- rpsS (SCO4706): weak evidence
- rpsQ (SCO4711): weak evidence
- SCO4894: weak evidence
- rpsL (SCO4659): weak evidence
- tap (SCO1230): weak evidence
- SCO2012: weak evidence
- rpmF2 (SCO0436): weak evidence
- SCO1914: weak evidence
- SCO5978: weak evidence
- SCO3285: weak evidence
- rpsZ (SCO4715): weak evidence
- SCO2884: weak evidence
- fabH3 (SCO5888): weak evidence
- rpsR1 (SCO3908): weak evidence
- SCO2727: weak evidence
- SCO3113: weak evidence
- SCO1027: weak evidence
- SCO0190, methyltransferase: weak evidence
- SCO5515: weak evidence
- SCO3607: weak evidence
- SCO2779: weak evidence
- rpmD (SCO4720): weak evidence
- SCO7087: weak evidence
- SCO3230, CDA peptide synthetase I: weak evidence
- SCO0861: weak evidence
- IS468B-ORF (SCO0098): weak evidence
- SCO2920: weak evidence
- SCO6005: weak evidence
- rsbV (SCO3549): weak evidence
- SCO6600: weak evidence
- SCO1828: weak evidence
- SCO5389: weak evidence
- SCO4442: weak evidence
- SCO7800: weak evidence
- SCO3289: weak evidence
- SCO2636: weak evidence
- SCO3286: weak evidence
- SCO6547: weak evidence
- SCO3990: weak evidence
- SCO3993: weak evidence
- SCO3992: weak evidence
- rspG (SCO4660): weak evidence
- SCO1623: weak evidence
- rplE (SCO4714): weak evidence
- tal1 (SCO6662): weak evidence
- SCO2338: weak evidence
- SCO1426: weak evidence
- SCO1839: weak evidence
- SCO4903: weak evidence
- SCO0056: weak evidence
- SCO2026, glutamate synthase large subunit: weak evidence
- SCO5895: weak evidence
- SCO1675: weak evidence
- SCO4063: weak evidence
- SCO1800: weak evidence
- SCO6810: weak evidence
- SCO3748: weak evidence
- SCO0194, sigma factor: weak evidence
- SCO6011: weak evidence
- SCO6010: weak evidence
- SCO5878: weak evidence
- wblJ (SCO7106): weak evidence
- wblH (SCO6715): weak evidence
- SCO1431: weak evidence
- wblE (SCO5240): weak evidence
- SCO5987: weak evidence
- SCO6660: weak evidence
- SCO6663: weak evidence
- groS (SCO4761): weak evidence
- SCO5609: weak evidence
- SCO0045: weak evidence
- ctaC (SCO2156): weak evidence
- SCO7552: weak evidence

Repressed targets (46):
- SCO0989: weak evidence
- SCO6027: weak evidence
- SCO5824: weak evidence
- SCO4092: weak evidence
- bfr (SCO2113): weak evidence
- SCO3868: weak evidence
- SCO6480: weak evidence
- SCO2599: weak evidence
- SCO0013: weak evidence
- SCO0014: weak evidence
- SCO0949: weak evidence
- SCO7636: weak evidence
- SCO4011: weak evidence
- SCO6338: weak evidence
- SCO5920: weak evidence
- SCO6026: weak evidence
- SCO4945: weak evidence
- SCO1082: weak evidence
- SCO5822: weak evidence
- SCO3097: weak evidence
- SCO5490: weak evidence
- SCO2261: weak evidence
- SCO3255: weak evidence
- SCO4225: weak evidence
- SCO0182: weak evidence
- rplX (SCO4713): weak evidence
- SCO6281: weak evidence
- SCO7774: weak evidence
- SCO2494: weak evidence
- SCO6045: weak evidence
- redD (SCO5877), transcriptional regulator RedD: strong evidence
- SCO7645: weak evidence
- SCO7086: weak evidence
- SCO4651: weak evidence
- SCO6761: weak evidence
- pepA (SCO2179): weak evidence
- SCO4261, response regulator: weak evidence
- SCO0779: weak evidence
- SCO6779: weak evidence
- SCO5918: weak evidence
- SCO6403: weak evidence
- SCO4212: weak evidence
- rho (SCO5357): weak evidence
- SCO5907: weak evidence
- SCO6499: weak evidence
- SCO5166: weak evidence

Regulon: SCO6008 regulon
